Organism: Homo sapiens

Regulation collected from pathway and interaction resources:
- FOXP3 (Forkhead box protein P3) regulates transcription of [this gene product] [HTRIdb; PMID 20554955]

Intercellular roles and location: intracellular, receptor, transmembrane, transporter

Target: SLC18B1
Identifier: Q6NT16
Protein name: MFS-type transporter SLC18B1